Uncharacterized protein yhfW (yhfW, b3380, UniProt P45549)

Organism: Escherichia coli K-12 MG1655
General function: Involved in catalytic activity
Specific function: Specific function unknown

Metabolites
D-Ribose-5-phosphate; Ribose-1-phosphate

Gene Ontology
Component: cell part; cytoplasm; intracellular part
Function: binding; catalytic activity; cation binding; intramolecular transferase activity; intramolecular transferase activity, phosphotransferases; ion binding; isomerase activity; magnesium ion binding; metal ion binding; phosphopentomutase activity
Process: biosynthetic process; cellular biosynthetic process; cellular metabolic compound salvage; cellular nitrogen compound metabolic process; metabolic process; nitrogen compound metabolic process; nucleobase, nucleoside and nucleotide metabolic process; nucleobase, nucleoside, nucleotide and nucleic acid metabolic process; nucleoside phosphate metabolic process; nucleotide metabolic process

References
PMID 9278503, PMID 16738553